Curated lipid reactions of one Mus musculus enzyme (SwissLipids):

- 1,2-di-(9Z-octadecenoyl)-sn-glycero-3-phosphocholine + H2O => H+ + (9Z)-octadecenoate + (9Z)-octadecenoyl-glycero-3-phosphocholine [RHEA:38700]
- 1,2-di-(9Z-octadecenoyl)-sn-glycero-3-phosphocholine + N-(acetyl)-sphing-4-enine => 1-(9Z-octadecenoyl)-sn-glycero-3-phosphocholine + 1-(9Z)-octadecenoyl-N-acetylsphingosine [RHEA:38704]
- 1-O-hexadecyl-2-acetyl-sn-glycerol + 1,2-di-(9Z-octadecenoyl)-sn-glycero-3-phosphocholine => 1-O-hexadecyl-2-acetyl-3-(9Z)-octadecenoyl-sn-glycerol + (9Z)-octadecenoyl-glycero-3-phosphocholine [RHEA:38708]
- 1-O-hexadecylglycerol + 1,2-di-(9Z-octadecenoyl)-sn-glycero-3-phosphocholine => 1-O-hexadecyl-3-(9Z)-octadecenoylglycerol + (9Z)-octadecenoyl-glycero-3-phosphocholine [RHEA:38712]
- 1-O-hexadecyl-2-O-methyl-sn-glycerol + 1,2-di-(9Z-octadecenoyl)-sn-glycero-3-phosphocholine => 1-O-hexadecyl-2-O-methyl-3-(9Z)-octadecenoyl-sn-glycerol + (9Z)-octadecenoyl-glycero-3-phosphocholine [RHEA:38724]
- 1,2-di-(9Z-octadecenoyl)-sn-glycero-3-phosphocholine + 1-hexadecanoyl-sn-glycerol => (9Z)-octadecenoyl-glycero-3-phosphocholine + 1-hexadecanoyl-3-(9Z-octadecenoyl)-sn-glycerol [RHEA:38728]
- 3-hexadecanoyl-sn-glycerol + 1,2-di-(9Z-octadecenoyl)-sn-glycero-3-phosphocholine => (9Z)-octadecenoyl-glycero-3-phosphocholine + 1-(9Z-octadecenoyl)-3-hexadecanoyl-sn-glycerol [RHEA:38732]
- 2-hexadecanoyl-sn-glycerol + 1,2-di-(9Z-octadecenoyl)-sn-glycero-3-phosphocholine => (9Z)-octadecenoyl-glycero-3-phosphocholine + 1-(9Z)-octadecenoyl-2-hexadecanoylglycerol [RHEA:38736]
- 1,2-di-(9Z-octadecenoyl)-sn-glycero-3-phosphocholine + 1-(9Z-octadecenoyl)-sn-glycerol => (9Z)-octadecenoyl-glycero-3-phosphocholine + 1,3-di-(9Z-octadecenoyl)-sn-glycerol [RHEA:38740]
- 3-(9Z-octadecenoyl)-sn-glycerol + 1,2-di-(9Z-octadecenoyl)-sn-glycero-3-phosphocholine => (9Z)-octadecenoyl-glycero-3-phosphocholine + 1,3-di-(9Z-octadecenoyl)-sn-glycerol [RHEA:38744]
- 1,2-di-(9Z-octadecenoyl)-sn-glycero-3-phosphocholine + N-(9Z-octadecenoyl) ethanolamine => 2-[(9Z)-octadecenoylamino]ethyl (9Z)-octadecenoate + (9Z)-octadecenoyl-glycero-3-phosphocholine [RHEA:38748]
- 1,2-di-(9Z-octadecenoyl)-sn-glycero-3-phosphocholine + anandamide => 2-[(5Z,8Z,11Z,14Z)-eicosatetraenoylamino]ethyl (9Z)-octadecenoate + (9Z)-octadecenoyl-glycero-3-phosphocholine [RHEA:38752]
- 1-hexadecanoyl-2-(9Z-octadecenoyl)-sn-glycero-3-phosphocholine + N-(acetyl)-sphing-4-enine => 1-(9Z)-octadecenoyl-N-acetylsphingosine + 1-hexadecanoyl-sn-glycero-3-phosphocholine [RHEA:38756]
- N-(acetyl)-sphing-4-enine + 1-hexadecanoyl-2-(9Z-octadecenoyl)-sn-glycero-3-phosphocholine => 2-(9Z-octadecenoyl)-sn-glycero-3-phosphocholine + 1-hexadecanoyl-N-acetylsphingosine [RHEA:38760]
- 1-(9Z-octadecenoyl)-2-hexadecanoyl-sn-glycero-3-phosphocholine + N-(acetyl)-sphing-4-enine => 1-(9Z-octadecenoyl)-sn-glycero-3-phosphocholine + 1-hexadecanoyl-N-acetylsphingosine [RHEA:38764]
- 1-(9Z-octadecenoyl)-2-hexadecanoyl-sn-glycero-3-phosphocholine + N-(acetyl)-sphing-4-enine => 2-hexadecanoyl-sn-glycero-3-phosphocholine + 1-(9Z)-octadecenoyl-N-acetylsphingosine [RHEA:38768]
- N-(acetyl)-sphing-4-enine + 1-hexadecanoyl-2-(5Z,8Z,11Z,14Z-eicosatetraenoyl)-sn-glycero-3-phosphocholine => 1-hexadecanoyl-sn-glycero-3-phosphocholine + 1-(5Z,8Z,11Z,14Z)-eicosatetraenoyl-N-acetylsphingosine [RHEA:38772]
- N-(acetyl)-sphing-4-enine + 1-hexadecanoyl-2-(5Z,8Z,11Z,14Z-eicosatetraenoyl)-sn-glycero-3-phosphocholine => 1-hexadecanoyl-N-acetylsphingosine + 2-(5Z,8Z,11Z,14Z-eicosatetraenoyl)-sn-glycero-3-phosphocholine [RHEA:38776]
- 1-hexadecanoyl-2-(9Z-octadecenoyl)-sn-glycero-3-phosphocholine + H2O => (9Z)-octadecenoate + H+ + 1-hexadecanoyl-sn-glycero-3-phosphocholine [RHEA:38780]
- 1-hexadecanoyl-2-(9Z-octadecenoyl)-sn-glycero-3-phosphocholine + H2O => 2-(9Z-octadecenoyl)-sn-glycero-3-phosphocholine + hexadecanoate + H+ [RHEA:38784]
- N-(acetyl)-sphing-4-enine + 1-(9Z-octadecenoyl)-2-octadecanoyl-sn-glycero-3-phosphocholine => 1-(9Z)-octadecenoyl-N-acetylsphingosine + 2-octadecanoyl-sn-glycero-3-phosphocholine [RHEA:38792]
- 1-octadecanoyl-2-(9Z-octadecenoyl)-sn-glycero-3-phosphocholine + N-(acetyl)-sphing-4-enine => 1-octadecanoyl-sn-glycero-3-phosphocholine + 1-(9Z)-octadecenoyl-N-acetylsphingosine [RHEA:38796]
- 1-octadecanoyl-2-(9Z-octadecenoyl)-sn-glycero-3-phosphocholine + N-(acetyl)-sphing-4-enine => 1-octadecanoyl-N-acetylsphingosine + 2-(9Z-octadecenoyl)-sn-glycero-3-phosphocholine [RHEA:38800]
- 1-(9Z-octadecenoyl)-2-octadecanoyl-sn-glycero-3-phosphocholine + N-(acetyl)-sphing-4-enine => 1-(9Z-octadecenoyl)-sn-glycero-3-phosphocholine + 1-octadecanoyl-N-acetylsphingosine [RHEA:38804]
- N-(acetyl)-sphing-4-enine + 1-hexadecanoyl-2-(9Z,12Z-octadecadienoyl)-sn-glycero-3-phosphocholine => 1-hexadecanoyl-sn-glycero-3-phosphocholine + 1-(9Z,12Z)-octadecadienoyl-N-acetylsphingosine [RHEA:38808]
- N-(acetyl)-sphing-4-enine + 1-hexadecanoyl-2-(9Z,12Z-octadecadienoyl)-sn-glycero-3-phosphocholine => 2-(9Z,12Z-octadecadienoyl)-sn-glycero-3-phosphocholine + 1-hexadecanoyl-N-acetylsphingosine [RHEA:38812]
- 1-hexadecanoyl-2-(4Z,7Z,10Z,13Z,16Z,19Z-docosahexaenoyl)-sn-glycero-3-phosphocholine + N-(acetyl)-sphing-4-enine => 1-hexadecanoyl-N-acetylsphingosine + 2-(4Z,7Z,10Z,13Z,16Z,19Z-docosahexaenoyl)-sn-glycero-3-phosphocholine [RHEA:38816]
- N-(acetyl)-sphing-4-enine + 1-hexadecanoyl-2-(4Z,7Z,10Z,13Z,16Z,19Z-docosahexaenoyl)-sn-glycero-3-phosphocholine => 1-(4Z,7Z,10Z,13Z,16Z,19Z-docosahexaenoyl)-N-acetylsphing-4-enine + 1-hexadecanoyl-sn-glycero-3-phosphocholine [RHEA:38820]
- 1-hexadecanoyl-2-(9Z-octadecenoyl)-sn-glycero-3-phosphoethanolamine + N-(acetyl)-sphing-4-enine => 1-(9Z)-octadecenoyl-N-acetylsphingosine + 1-hexadecanoyl-sn-glycero-3-phosphoethanolamine [RHEA:38824]
- N-(acetyl)-sphing-4-enine + 1-hexadecanoyl-2-(9Z-octadecenoyl)-sn-glycero-3-phosphoethanolamine => 2-(9Z-octadecenoyl)-sn-glycero-3-phosphoethanolamine + 1-hexadecanoyl-N-acetylsphingosine [RHEA:38828]
- 1-hexadecanoyl-2-(9Z,12Z-octadecadienoyl)-sn-glycero-3-phosphoethanolamine + N-(acetyl)-sphing-4-enine => 1-(9Z,12Z)-octadecadienoyl-N-acetylsphingosine + 1-hexadecanoyl-sn-glycero-3-phosphoethanolamine [RHEA:38836]
- N-(acetyl)-sphing-4-enine + 1-hexadecanoyl-2-(9Z,12Z-octadecadienoyl)-sn-glycero-3-phosphoethanolamine => 1-hexadecanoyl-N-acetylsphingosine + 2-(9Z,12Z-octadecadienoyl)-sn-glycero-3-phosphoethanolamine [RHEA:38832]
- N-(acetyl)-sphing-4-enine + 1-hexadecanoyl-2-(5Z,8Z,11Z,14Z-eicosatetraenoyl)-sn-glycero-3-phosphoethanolamine => 1-(5Z,8Z,11Z,14Z)-eicosatetraenoyl-N-acetylsphingosine + 1-hexadecanoyl-sn-glycero-3-phosphoethanolamine [RHEA:38840]
- 1-hexadecanoyl-2-(5Z,8Z,11Z,14Z-eicosatetraenoyl)-sn-glycero-3-phosphoethanolamine + N-(acetyl)-sphing-4-enine => 2-(5Z,8Z,11Z,14Z-eicosatetraenoyl)-sn-glycero-3-phosphoethanolamine + 1-hexadecanoyl-N-acetylsphingosine [RHEA:38844]

The entry described above is Pla2g15 (Lysosomal phospholipase A and acyltransferase, Q8VEB4), Mus musculus.